Reaction: Unknown (MNXM1104963) + Leu-enkephalin-Arg (MNXM164884) = Dynorphin A (1-11) (MNXM167676) + H2O (WATER)
Not balanced or not checked.

The same reaction in each source database:
- SABIO-RK: H2O + Dynorphin A (1-11) = Unknown + Leu-enkephalin-Arg

Names: yapsin 1
EC numbers: 3.4.23.41 (yapsin 1)
Source identifiers: SABIO-RK 12085
MetaNetX MNXR131064
